Pathway figure: Mechanism by which the circadian rhythm regulates the aroma release of Oncidium Twinkle ‘Red Fantasy’
Paper: Emission and Transcriptional Regulation of Aroma Variation in Oncidium Twinkle ‘Red Fantasy’ Under Diel Rhythm. Yan Chen, et al. Plants (Basel). 2024 Nov;13(22). PMC11598538, F8

Caption: Schematic model of the mechanism by which the circadian rhythm regulates the aroma release of Oncidium Twinkle ‘Red Fantasy’. The main aroma compounds of Oncidium Twinkle ‘Red Fantasy’ were 3-Carene, Butyl tiglate, and Prenyl senecioate. 3-Carene were mainly released at 10:00, while Butyl tiglate and Prenyl senecioate were mainly released at 14:00. DXS, CMK, IDI, TPS, and LOX were key genes in the terpenoid or fatty acid derivative biosynthetic pathway, which were co-expressed with aroma release. Under the treatment of constant light or dark, the aroma release maintained a circadian rhythm
